One subsystem of iAM_Pc455, a genome-scale metabolic model of Plasmodium cynomolgi strain B: 7 reactions and 6 genes.
The model file names no subsystems; reactions are grouped by the subsystem or pathway that their identifiers have in BiGG, VMH, KEGG or MetaCyc, so a group may be only a fragment of its pathway.

- 2-Oxoglutarate + L-Isoleucine <=> (S)-3-Methyl-2-oxopentanoate + L-Glutamate in the cytosol. Isoleucine transaminase (EC 2.6.1.42), encoded by PCYB_125670.
- 2-Oxoglutarate + L-Leucine <=> 4-Methyl-2-oxopentanoate + L-Glutamate in the cytosol. Leucine transaminase (EC 2.6.1.42, 2.6.1.6, 2.6.1.67), encoded by PCYB_125670.
- 2-Oxoglutarate + L-Valine <=> 3-Methyl-2-oxobutanoate + L-Glutamate in the cytosol. Valine transaminase (EC 2.6.1.42, 2.6.1.6), encoded by PCYB_125670.
- 4-Methyl-2-oxopentanoate + Coenzyme A + Nicotinamide adenine dinucleotide <=> CO2 + Isovaleryl-CoA + Nicotinamide adenine dinucleotide - reduced in the mitochondria. 2-oxoisovalerate dehydrogenase (acylating; 4-methyl-2-oxopentaoate), mitochondrial (EC 1.2.1.25), encoded by PCYB_103700 and PCYB_145780 and PCYB_084550 and PCYB_142210.
- 3-Methyl-2-oxobutanoate + Coenzyme A + Nicotinamide adenine dinucleotide <=> CO2 + Isobutyryl-CoA + Nicotinamide adenine dinucleotide - reduced in the mitochondria. 2-oxoisovalerate dehydrogenase (acylating; 3-methyl-2-oxobutanoate), mitochondrial (EC 1.2.1.25), encoded by PCYB_103700 and PCYB_145780 and PCYB_084550 and PCYB_142210.
- (S)-3-Methyl-2-oxopentanoate + Coenzyme A + Nicotinamide adenine dinucleotide <=> 2-Methylbutanoyl-CoA + CO2 + Nicotinamide adenine dinucleotide - reduced in the mitochondria. 2-oxoisovalerate dehydrogenase (acylating; 3-methyl-2-oxopentanoate), mitochondrial (EC 1.2.1.25), encoded by PCYB_103700 and PCYB_145780 and PCYB_084550 and PCYB_142210.
- (S)-3-Hydroxyisobutyryl-CoA + H2O => 3-Hydroxy-2-methylpropanoate + Coenzyme A + H+ in the cytosol. 3-hydroxyisobutyryl-CoA hydrolase (EC 3.1.2.4), encoded by PCYB_146570.

Genes: PCYB_125670, PCYB_103700, PCYB_145780, PCYB_084550, PCYB_142210, PCYB_146570

Subsystem: Valine, leucine, and isoleucine metabolism